(4dGlc)1(GalA)1 (cpd21691) in ModelSEED biochemistry

KEGG G10587

Formed in:
- H2O + 2 Pectate <=> (4dGlc)1(GalA)1 (rxn39668)
Consumed in:
- (4dGlc)1(GalA)1 <=> 2 5-Dehydro-4-deoxy-D-glucuronate (rxn39675)